Organism: Mus musculus

Ligands in cell-cell communication lists:
1. Vwf (von Willebrand factor): listed by Ding 2016

Receptor: Adamts13
Protein name: A disintegrin and metalloproteinase with thrombospondin motifs 13